RHEA:75331: D-methionine(out) + chloride(out) + 2 Na(+)(out) = D-methionine(in) + chloride(in) + 2 Na(+)(in)

Left side:
- D-methionine [D-methionine zwitterion] (outside): CHEBI:57932; formula C5H11NO2S, charge 0; SMILES CSCC[C@@H]([NH3+])C(=O)[O-]
- chloride (outside): CHEBI:17996; formula Cl, charge -1; SMILES [Cl-]
- 2 x Na(+) [sodium(1+)] (outside): CHEBI:29101; formula Na, charge 1; SMILES [Na+]
Right side:
- D-methionine [D-methionine zwitterion] (inside): CHEBI:57932; formula C5H11NO2S, charge 0; SMILES CSCC[C@@H]([NH3+])C(=O)[O-]
- chloride (inside): CHEBI:17996; formula Cl, charge -1; SMILES [Cl-]
- 2 x Na(+) [sodium(1+)] (inside): CHEBI:29101; formula Na, charge 1; SMILES [Na+]
Reaction SMILES (left to right): CSCC[C@@H]([NH3+])C(=O)[O-].[Cl-].[Na+].[Na+]>>CSCC[C@@H]([NH3+])C(=O)[O-].[Cl-].[Na+].[Na+]
Status: approved, transport across a membrane, chemically balanced.

Literature: PMID:11846403
